reduction in cnn dots 4
KEGG ortholog K16721
Symbol: RCD4

[Functional classification]
  KEGG Orthology (KO) > Brite Hierarchies > Protein families: genetic information processing > Chromosome and associated proteins
  Chromosome and associated proteins > Eukaryotic type > Centrosome formation proteins > Centrosome duplication proteins > Centriole replication proteins

[Genes in model organisms]
  Drosophila melanogaster (fruit fly): Rcd4

[References]
  Dobbelaere J et al. A genome-wide RNAi screen to dissect centriole duplication and centrosome maturation in Drosophila. PLoS Biol 6:e224 (2008) PMID:18798690
